Target: THOC3
Organism: Homo sapiens
Identifier: Q96J01
Protein name: THO complex subunit 3

Regulation collected from pathway and interaction resources:
MYC (Myc proto-oncogene protein) regulates transcription of THOC3 [HTRIdb; PMID 18414489]
Binding partners, no direction known: THOC1 [HINT, SPIKE; PMID 26496610, 33961781, 16189514]

Intercellular roles and location: intracellular